EGOT (Homo sapiens): relations recorded in Comparative Toxicogenomics Database

EGOT is affected by Aflatoxin B2 alpha [PMID 30157460]; Lactic Acid [PMID 30851411]; S-(1,2-dichlorovinyl)-L-cysteine [PMID 35811015]; benzo[a]pyrene [PMID 30157460]; lipopolysaccharide [PMID 35811015]; propofol [PMID 35238236]; silicon dioxide [PMID 25351596]; valproic acid [PMID 29154799].